7,8-dihydroneopterin triphosphate biosynthesis in Actinobacillus pleuropneumoniae serotype 7 (strain AP76)

Class: Cofactor biosynthesis

Sub-pathway: 7,8-dihydroneopterin triphosphate from GTP
Step 1 of 1: GTP cyclohydrolase 1, gene folE (APP7_0962), UniProt B3GXP9, EC 3.5.4.16
  GTP + H2O = 7,8-dihydroneopterin 3'-triphosphate + formate + H(+) [RHEA:17473]
  Evidence for the pathway: by sequence model
